Pathway: triacylglycerol degradation
Organism: Saccharomyces cerevisiae (strain ATCC 204508 / S288c) (Baker's yeast)

Class: Glycerolipid metabolism

Member: Monoglyceride lipase, gene YJU3 (YKL094W), UniProt P28321, EC 3.1.1.23
  Hydrolyzes glycerol monoesters of long-chain fatty acids. PMID:20554061
  a fatty acid ethyl ester + H2O = ethanol + a fatty acid + H(+) [RHEA:50148] PMID:27036938
  1-(9Z-octadecenoyl)-glycerol + H2O => glycerol + (9Z)-octadecenoate + H(+) [RHEA:38487] PMID:20554061, PMID:26869448
  2-(9Z-octadecenoyl)-glycerol + H2O => glycerol + (9Z)-octadecenoate + H(+) [RHEA:38491] PMID:20554061
  1-hexadecanoylglycerol + H2O => glycerol + hexadecanoate + H(+) [RHEA:39959] PMID:20554061, PMID:27036938
  2-hexadecanoylglycerol + H2O => glycerol + hexadecanoate + H(+) [RHEA:39963] PMID:20554061
  ethyl hexadecanoate + H2O => ethanol + hexadecanoate + H(+) [RHEA:50132] PMID:27036938
  ethyl (9Z)-octadecenoate + H2O => ethanol + (9Z)-octadecenoate + H(+) [RHEA:50136] PMID:27036938
  ethyl (9Z)-hexadecenoate + H2O => (9Z)-hexadecenoate + ethanol + H(+) [RHEA:50144] PMID:27036938
  ethyl octadecanoate + H2O => ethanol + octadecanoate + H(+) [RHEA:50316] PMID:27036938
  Location: Lipid droplet. Cytoplasm. Endoplasmic reticulum. Mitochondrion outer membrane
  Function: Converts monoacylglycerides (MAG) to free fatty acids and glycerol (PubMed:20554061). Has a strong preference for monounsaturated monoglycerides (PubMed:26869448). Required for efficient degradation of MAG, short-lived intermediates of glycerolipid metabolism which may also function as lipid signaling molecules. Controls inactivation of the signaling lipid N-palmitoylethanolamine (PEA) (PubMed:19529773). Involved in fatty acid ethyl ester (FAEE) catabolism. FAEEs are non-oxidative metabolites of ethanol that are transiently incorporated into lipid droplets (LDs). Their mobilization by LD-resident FAEE hydrolases facilitates a controlled metabolism of these potentially toxic lipid metabolites (PubMed:27036938).
  Evidence for the pathway: experimental (PMID:20554061)
